Pathway: L-threonine biosynthesis
Organism: Streptomyces akiyoshiensis

Class: Amino-acid biosynthesis

Sub-pathway: L-threonine from L-aspartate
Step 2 of 5: Aspartate-semialdehyde dehydrogenase, gene asd, UniProt Q53612, EC 1.2.1.11
  L-aspartate 4-semialdehyde + phosphate + NADP(+) = 4-phospho-L-aspartate + NADPH + H(+) [RHEA:24284]
  Evidence for the pathway: by sequence model
